Pathway figure: Flower Colour Modification of Chrysanthemum by Suppression of F3'H and Overexpression of the Exogenous Senecio cruentus F3'5'H Gene
Paper: Flower Colour Modification of Chrysanthemum by Suppression of F3'H and Overexpression of the Exogenous Senecio cruentus F3'5'H Gene. Huang He, et al. PLoS One. 2013;8(11):e74395. PMC3826725, F1
Candidate Homo sapiens genes, from OCR of the figure and alias matching: LYST

Caption: The shaded area presents the inexistent pathway in chrysanthemum in this study.
